Data on one enzyme class from the literature (BRENDA)
Reaction: Endonucleolytic cleavage to a 5'-phosphomonoester

Hiramaru, M.; Uchida, T.; Egami, F. Studies on two nucleases and a ribonuclease from Physarum polycephalum. Purification and mode of action (1969), J. Biochem., 65, 701-708.
Organisms: Physarum polycephalum
Reaction and mechanism: Endonucleolytic cleavage to a 5'-phosphomonoester (purine preference with regard to 3'-terminal nucleotides)
Natural substrates and products: RNA + H2O -> nucleoside 5'-monophosphates
Substrates and products: DNA + H2O -> nucleoside 5'-monophosphates
Metals and ions: Zn2+ (strongly activating)
Inhibitors (-): EDTA
pH optimum: 4
pH stability: 6.5 (inactivation above this value)
Thermal stability: 4 °C (pH 4.5 for 12 hours : 55% of activity remains, pH 6.5 for 12 hours : 50% of activity remains, pH 8.5 for 12 hours : 40% of activity remains); 37 °C (pH 4.5 for 1 h : 60% of activity remains, pH 4.5 for 12 hours : 20% of activity remains)
Application: analysis

Inokuchi, N.; Saitoh, S.; Kobayashi, H.; Itagaki, T.; Koyama, T.; Uchiyama, S.; Irie, M. Comparison of base specificity and other enzymic properties of two protozoan ribonucleases from Physarum polycephalum and Dictyostelium discoideum (1999), Biosci. Biotechnol. Biochem., 63, 141-145.
Organisms: Physarum polycephalum
Reaction and mechanism: Endonucleolytic cleavage to a 5'-phosphomonoester (B1 site, i.e. base recognition site for the base at 5'-side of scissile phosphodiester bond, and B2 site, i.e. base recognition site for the base at 3'-side of the scissile bond, identification)
Substrates and products: ApA + H2O -> 5'-AMP + adenosine; ApC + H2O -> 5'-CMP + adenosine; ApG + H2O -> 5'-GMP + adenosine; ApU + H2O -> 5'-UMP + adenosine; CpA + H2O -> 5'-AMP + cytidine; CpC + H2O -> 5'-CMP + cytidine; CpG + H2O -> 5'-GMP + cytidine; CpU + H2O -> 5'-UMP + cytidine; GpA + H2O -> 5'-AMP + guanosine; GpC + H2O -> 5'-CMP + guanosine; GpG + H2O -> 5'-GMP + guanosine; GpU + H2O -> 5'-UMP + guanosine; substrate specificity; poly(I) + H2O -> 5'-IMP; polyA + H2O -> AMP; polyC + H2O -> 5'CMP; polyU + H2O -> 5'UMP; RNA + H2O -> mononucleotides (yeast RNA, base specificity of B1 site is A,G,U > C and of B2 A > G > C > U, depolymerization); UpA + H2O -> 5'-AMP + uridine; UpC + H2O -> 5'-CMP + uridine; UpG + H2O -> 5'-GMP + uridine; UpU + H2O -> 5'-UMP + uridine
pH optimum: 5
Temperature optimum: 50 °C
pH stability: 3-6 (very labile below pH 3.0, stable up to pH 6.0)
Thermal stability: 20-50 °C (stable upto 45°C, loss of approximately 30% activity at 50°C, inactive at 55°C)

Pilly, D.; Niemeyer, A.; Schmidt, M.; Bargetzi, J.P. Enzymes for RNA sequence analysis. Preparation and specificity of exoplasmodial ribonucleases I and II from Physarum polycephalum (1978), J. Biol. Chem., 253, 437-445.
Organisms: Physarum polycephalum
Substrates and products: ApA + H2O -> 5'-AMP + adenosine; ApC + H2O -> 5'-CMP + adenosine; ApG + H2O -> 5'-GMP + adenosine; ApU + H2O -> 5'-UMP + adenosine; CpA + H2O -> 5'-AMP + cytidine; CpC + H2O -> 5'-CMP + cytidine; CpG + H2O -> 5'-GMP + cytidine; CpU + H2O -> 5'-UMP + cytidine; GpA + H2O -> 5'-AMP + guanosine; GpC + H2O -> 5'-CMP + guanosine; GpG + H2O -> 5'-GMP + guanosine; GpU + H2O -> 5'-UMP + guanosine; substrate specificity of RNase Phy I and II, the latter shows a preference for GpN substrates, while rejecting ApN dinucleotide substrates, RNase I shows a preference for ApN before GpN substrate, while CpN dinucleotides are rather resistant against hydrolysis, overview; RNA + H2O -> 5'-phosphonucleotide (low molecular weigt yeast RNA; product: product identification); UpA + H2O -> 5'-AMP + uridine; UpC + H2O -> 5'-CMP + uridine; UpG + H2O -> 5'-GMP + uridine; UpU + H2O -> 5'-UMP + uridine
Localisation: extracellular (secretion, both enzyme forms)
Source tissue: submersed culture
Molecular weight: 24500 Da (RNase Phy II, gel filtration); 25000 Da (RNase Phy I, gel filtration)
pH optimum: 3.1 (RNase Phy II, assay at); 4.5 (RNase Phy II, assay at)
Temperature optimum: 40 °C (RNase Phy I and II, assay at)
pI: 4.2 (RNase Phy I, isoelectric focusing); 4.2 (RNase Phy II, isoelectric focusing)
pH stability: 8 (nactivation, RNase Phy I and II)
Purification: RNase Phy I and II

Enzyme: EC 3.1.26.1: Physarum polycephalum ribonuclease.
Class: Hydrolases > Acting on ester bonds > Endoribonucleases producing 5'-phosphomonoesters
Synonyms: RNase Phyb
Hiramaru 1969, Protein: slime mold
Inokuchi 1999, Names used: RNase Phyb
Pilly 1978, Protein: 2 enzyme forms: Rnase Phy I and RNase Phy II